ModelSEED biochemistry: EC 3.6.3 (part 7 of 11)

925 reactions.

H2O [inside] + ATP [inside] + L-Asparagine [outside] => ADP [inside] + Phosphate [inside] + H+ [inside] + L-Asparagine [inside]
  ATP phosphohydrolase (polar-amino-acid-importing), rxn10144; EC 3.6.3.21; dG'0 -6.3 +/- 0.1 kcal/mol (eQuilibrator); MetaCyc 3.6.3.21-RXN; BiGG ASNabc, ASNabcpp; also called L-asparagine transport via ABC system; L-asparaginetransportviaABCsystem; histidine permease; polar-amino-acid-transporting ATPase; obsolete duplicate of rxn08160
H2O [inside] + ATP [inside] + Glycine [outside] => ADP [inside] + Phosphate [inside] + Glycine [inside] + H+ [inside]
  ATP phosphohydrolase (polar-amino-acid-importing), rxn10862; EC 3.6.3.21; dG'0 -6.3 +/- 0.1 kcal/mol (eQuilibrator); MetaCyc 3.6.3.21-RXN, 3.6.3.22-RXN; BiGG GLYabc; also called glycine transport via ABC system; histidine permease; polar-amino-acid-transporting ATPase
H2O [inside] + ATP [inside] + L-Serine [outside] => ADP [inside] + Phosphate [inside] + L-Serine [inside] + H+ [inside]
  ATP phosphohydrolase (polar-amino-acid-importing), rxn10883; EC 3.6.3.21; dG'0 -6.3 +/- 0.1 kcal/mol (eQuilibrator); MetaCyc 3.6.3.21-RXN; BiGG SERabc; also called L-serine transport via ABC system; histidine permease; polar-amino-acid-transporting ATPase
H2O [inside] + ATP [inside] + L-Glutamine [outside] => ADP [inside] + Phosphate [inside] + L-Glutamine [inside] + H+ [inside]
  rbs_305, rxn11101; EC 3.6.3.21, 7.4.2.1; dG'0 -6.3 +/- 0.1 kcal/mol (eQuilibrator); MetaCyc 3.6.3.21-RXN, ABC-12-RXN; BiGG GLNabc, GLNabcpp; Rhea 29895, 29896, 29897, 29898; also called ABC-12-RXN.cp; ATP phosphohydrolase (polar-amino-acid-importing); L-Glutamine-ABC transport; L-glutamine transport via ABC system; obsolete duplicate of rxn05155, rxn08624
H2O [inside] + ATP [inside] + L-Glutamate [outside] => ADP [inside] + Phosphate [inside] + L-Glutamate [inside] + H+ [inside]
  glutamate ABC transporter permease protein, rxn11235; EC 3.6.3.21; dG'0 -6.3 +/- 0.1 kcal/mol (eQuilibrator); MetaCyc 3.6.3.21-RXN, ABC-13-RXN; BiGG GLUabc, GLUabcpp; Rhea 29035, 29036, 29037, 29038; also called ABC-13-RXN.cp; ATP phosphohydrolase (polar-amino-acid-importing); L-Glutamate-ABC transport; L-glutamate transport via ABC system; obsolete duplicate of rxn05146, rxn08627
H2O [inside] + ATP [inside] + L-Arginine [outside] => ADP [inside] + Phosphate [inside] + L-Arginine [inside] + H+ [inside]
  glutamate or arginine ABC transporter substrate binding protein, rxn11236; EC 3.6.3.21, 3.A.1.3.-; dG'0 -6.3 +/- 0.1 kcal/mol (eQuilibrator); MetaCyc 3.6.3.21-RXN, ABC-4-RXN; BiGG ARGabc, ARGabcpp; Rhea 29879, 29880, 29881, 29882; also called ABC-4-RXN.cp; ATP phosphohydrolase (polar-amino-acid-importing); Amino ABC transport; L-Arginine-ABC transport; obsolete duplicate of rxn05154, rxn08151
H2O [inside] + ATP [inside] + Glycine [outside] => ADP [inside] + Phosphate [inside] + Glycine [inside] + H+ [inside]
  glycine transport via ABC system, rxn12799; EC 3.6.3.21; dG'0 -6.3 +/- 0.1 kcal/mol (eQuilibrator); MetaCyc 3.6.3.21-RXN, 3.6.3.22-RXN; BiGG GLYabc; also called ATP phosphohydrolase (polar-amino-acid-importing); histidine permease; polar-amino-acid-transporting ATPase; obsolete duplicate of rxn10862
H2O [inside] + ATP [inside] + Polar-amino-acids [outside] => ADP [inside] + Phosphate [inside] + H+ [inside] + Polar-amino-acids [inside]
  ATP phosphohydrolase (polar-amino-acid-importing), rxn18576; EC 3.6.3.21; dG'0 -6.3 +/- 0.1 kcal/mol (eQuilibrator); MetaCyc 3.6.3.21-RXN; also called histidine permease; polar-amino-acid-transporting ATPase
H2O [inside] + ATP [inside] + L-hydroxyarginine [outside] => ADP [inside] + Phosphate [inside] + H+ [inside] + L-hydroxyarginine [inside]
  ATP phosphohydrolase (polar-amino-acid-importing), rxn18577; EC 3.6.3.21; dG'0 -6.3 +/- 0.1 kcal/mol (eQuilibrator); MetaCyc 3.6.3.21-RXN; also called histidine permease; polar-amino-acid-transporting ATPase
H2O [inside] + ATP [inside] + D-Asparagine [outside] => ADP [inside] + Phosphate [inside] + H+ [inside] + D-Asparagine [inside]
  ATP phosphohydrolase (polar-amino-acid-importing), rxn18578; EC 3.6.3.21; dG'0 -6.3 +/- 0.1 kcal/mol (eQuilibrator); MetaCyc 3.6.3.21-RXN; also called histidine permease; polar-amino-acid-transporting ATPase
H2O [inside] + ATP [inside] + L-Tyrosine [outside] => ADP [inside] + Phosphate [inside] + H+ [inside] + L-Tyrosine [inside]
  ATP phosphohydrolase (polar-amino-acid-importing), rxn18579; EC 3.6.3.21; dG'0 -6.3 +/- 0.1 kcal/mol (eQuilibrator); MetaCyc 3.6.3.21-RXN, TRANS-RXN-390; Rhea 62584, 62585, 62586, 62587; also called histidine permease; polar-amino-acid-transporting ATPase
H2O [inside] + ATP [inside] + Ornithine [outside] => ADP [inside] + Phosphate [inside] + Ornithine [inside] + H+ [inside]
  ABC-37-RXN.cp, rxn27636; EC 3.6.3.21; dG'0 -6.3 +/- 0.1 kcal/mol (eQuilibrator); MetaCyc ABC-37-RXN; BiGG ORNabc, ORNabcpp; Rhea 29883, 29884, 29885, 29886; also called L-Ornithine-ABC transport; ornithine transport via ABC system; obsolete duplicate of rxn05156, rxn09046
H2O [inside] + ATP [inside] + L-Leucine [outside] => ADP [inside] + Phosphate [inside] + H+ [inside] + L-Leucine [inside]
  nonpolar-amino-acid-transporting ATPase, rxn05161; EC 3.6.3.22; dG'0 -6.3 +/- 0.1 kcal/mol (eQuilibrator); MetaCyc 3.6.3.22-RXN, ABC-35-RXN; BiGG LEUabc, LEUabcpp; Rhea 29807, 29808, 29809, 29810; also called ABC-35-RXN.cp; ATP phosphohydrolase (nonpolar-amino-acid-transporting); L-Leucine-ABC transport; L-leucine transport via ABC system
H2O [inside] + ATP [inside] + L-Proline [outside] => ADP [inside] + Phosphate [inside] + H+ [inside] + L-Proline [inside]
  nonpolar-amino-acid-transporting ATPase, rxn05165; EC 3.6.3.22; dG'0 -6.3 +/- 0.1 kcal/mol (eQuilibrator); MetaCyc 3.6.3.22-RXN, ABC-26-RXN; BiGG PROabc, PROabcpp; Rhea 29815, 29816, 29817, 29818; also called ABC-26-RXN.cp; ATP phosphohydrolase (nonpolar-amino-acid-transporting); L-Proline-ABC transport; L-proline transport via ABC system
H2O [inside] + ATP [inside] + L-Valine [outside] => ADP [inside] + Phosphate [inside] + H+ [inside] + L-Valine [inside]
  nonpolar-amino-acid-transporting ATPase, rxn05168; EC 3.6.3.22; dG'0 -6.3 +/- 0.1 kcal/mol (eQuilibrator); MetaCyc 3.6.3.22-RXN, ABC-36-RXN; BiGG VALabc, VALabcpp; also called ABC-36-RXN.cp; ATP phosphohydrolase (nonpolar-amino-acid-transporting); L-Valine-ABC transport; L-valine transport via ABC system
H2O [inside] + ATP [inside] + L-Isoleucine [outside] => ADP [inside] + Phosphate [inside] + H+ [inside] + L-Isoleucine [inside]
  nonpolar-amino-acid-transporting ATPase, rxn05179; EC 3.6.3.22; dG'0 -6.3 +/- 0.1 kcal/mol (eQuilibrator); MetaCyc 3.6.3.22-RXN, ABC-15-RXN; BiGG ILEabc, ILEabcpp; Rhea 29819, 29820, 29821, 29822; also called ABC-15-RXN.cp; ATP phosphohydrolase (nonpolar-amino-acid-transporting); L-Isoleucine-ABC transport; L-isoleucine transport via ABC system
H2O [inside] + ATP [inside] + L-Methionine [outside] => ADP [inside] + Phosphate [inside] + L-Methionine [inside] + H+ [inside]
  nonpolar-amino-acid-transporting ATPase, rxn05219; EC 3.6.3.22; dG'0 -6.3 +/- 0.1 kcal/mol (eQuilibrator); MetaCyc 3.6.3.22-RXN, RXN0-4522; BiGG METabc, METabcpp; Rhea 29779, 29780, 29781, 29782; also called ATP phosphohydrolase (nonpolar-amino-acid-transporting); L-Methionine ABC transport; L-methionine transport via ABC system; L-methioninetransportviaABCsystem
H2O [inside] + ATP [inside] + L-Alanine [outside] => ADP [inside] + Phosphate [inside] + L-Alanine [inside] + H+ [inside]
  L-alanine transport via ABC system (periplasm), rxn08097; EC 3.6.3.22; dG'0 -6.3 +/- 0.1 kcal/mol (eQuilibrator); MetaCyc 3.6.3.22-RXN; BiGG ALAabc, ALAabcpp; also called ATP phosphohydrolase (nonpolar-amino-acid-transporting); L-alanine transport via ABC system; nonpolar-amino-acid-transporting ATPase
H2O [inside] + ATP [inside] + L-Isoleucine [outside] => ADP [inside] + Phosphate [inside] + H+ [inside] + L-Isoleucine [inside]
  ABC-15-RXN.cp, rxn08745; EC 3.6.3.22; dG'0 -6.3 +/- 0.1 kcal/mol (eQuilibrator); MetaCyc 3.6.3.22-RXN, ABC-15-RXN; BiGG ILEabc, ILEabcpp; Rhea 29819, 29820, 29821, 29822; also called ATP phosphohydrolase (nonpolar-amino-acid-transporting); L-Isoleucine-ABC transport; L-isoleucine transport via ABC system; L-isoleucinetransportviaABCsystem; obsolete duplicate of rxn05179
H2O [inside] + ATP [inside] + L-Leucine [outside] => ADP [inside] + Phosphate [inside] + H+ [inside] + L-Leucine [inside]
  ABC-35-RXN.cp, rxn08784; EC 3.6.3.22; dG'0 -6.3 +/- 0.1 kcal/mol (eQuilibrator); MetaCyc 3.6.3.22-RXN, ABC-35-RXN; BiGG LEUabc, LEUabcpp; Rhea 29807, 29808, 29809, 29810; also called ATP phosphohydrolase (nonpolar-amino-acid-transporting); L-Leucine-ABC transport; L-leucine transport via ABC system; L-leucinetransportviaABCsystem; obsolete duplicate of rxn05161
H2O [inside] + ATP [inside] + L-Methionine [outside] => ADP [inside] + Phosphate [inside] + L-Methionine [inside] + H+ [inside]
  RXN0-4522.cp, rxn08909; EC 3.6.3.22; dG'0 -6.3 +/- 0.1 kcal/mol (eQuilibrator); MetaCyc 3.6.3.22-RXN, RXN0-4522; BiGG METabc, METabcpp; Rhea 29779, 29780, 29781, 29782; also called ATP phosphohydrolase (nonpolar-amino-acid-transporting); L-Methionine ABC transport; L-methionine transport via ABC system; L-methioninetransportviaABCsystem; obsolete duplicate of rxn05219, rxn11151
H2O [inside] + ATP [inside] + L-Proline [outside] => ADP [inside] + Phosphate [inside] + H+ [inside] + L-Proline [inside]
  ABC-26-RXN.cp, rxn09187; EC 3.6.3.22; dG'0 -6.3 +/- 0.1 kcal/mol (eQuilibrator); MetaCyc 3.6.3.22-RXN, ABC-26-RXN; BiGG PROabc, PROabcpp; Rhea 29815, 29816, 29817, 29818; also called ATP phosphohydrolase (nonpolar-amino-acid-transporting); L-Proline-ABC transport; L-proline transport via ABC system; L-prolinetransportviaABCsystem; obsolete duplicate of rxn05165
H2O [inside] + ATP [inside] + L-Valine [outside] => ADP [inside] + Phosphate [inside] + H+ [inside] + L-Valine [inside]
  ABC-36-RXN.cp, rxn09373; EC 3.6.3.22; dG'0 -6.3 +/- 0.1 kcal/mol (eQuilibrator); MetaCyc 3.6.3.22-RXN, ABC-36-RXN; BiGG VALabc, VALabcpp; also called ATP phosphohydrolase (nonpolar-amino-acid-transporting); L-Valine-ABC transport; L-valine transport via ABC system; L-valinetransportviaABCsystem; obsolete duplicate of rxn05168
H2O [inside] + ATP [inside] + L-Alanine [outside] => ADP [inside] + Phosphate [inside] + L-Alanine [inside] + H+ [inside]
  nonpolar-amino-acid-transporting ATPase, rxn10170; EC 3.6.3.22; dG'0 -6.3 +/- 0.1 kcal/mol (eQuilibrator); MetaCyc 3.6.3.22-RXN; BiGG ALAabc, ALAabcpp; also called ATP phosphohydrolase (nonpolar-amino-acid-transporting); L-alanine transport via ABC system; obsolete duplicate of rxn08097
H2O [inside] + ATP [inside] + L-Methionine [outside] => ADP [inside] + Phosphate [inside] + L-Methionine [inside] + H+ [inside]
  rbs_465, rxn11151; EC 3.6.3.22; dG'0 -6.3 +/- 0.1 kcal/mol (eQuilibrator); MetaCyc 3.6.3.22-RXN, RXN0-4522; BiGG METabc, METabcpp; Rhea 29779, 29780, 29781, 29782; also called ATP phosphohydrolase (nonpolar-amino-acid-transporting); L-Methionine ABC transport; L-methionine transport via ABC system; L-methioninetransportviaABCsystem; obsolete duplicate of rxn05219, rxn08909
H2O [inside] + ATP [inside] + Non-polar-amino-acids [outside] => ADP [inside] + Phosphate [inside] + H+ [inside] + Non-polar-amino-acids [inside]
  nonpolar-amino-acid-transporting ATPase, rxn18580; EC 3.6.3.22, 7.4.2.2; dG'0 -6.3 +/- 0.1 kcal/mol (eQuilibrator); MetaCyc 3.6.3.22-RXN; also called ATP phosphohydrolase (nonpolar-amino-acid-transporting)
H2O [inside] + ATP [inside] + D-Valine [outside] => ADP [inside] + Phosphate [inside] + H+ [inside] + D-Valine [inside]
  nonpolar-amino-acid-transporting ATPase, rxn18581; EC 3.6.3.22; dG'0 -6.3 +/- 0.1 kcal/mol (eQuilibrator); MetaCyc 3.6.3.22-RXN; also called ATP phosphohydrolase (nonpolar-amino-acid-transporting)
H2O [inside] + ATP [inside] + 4-fluoro-L-tryptophan [outside] => ADP [inside] + Phosphate [inside] + H+ [inside] + 4-fluoro-L-tryptophan [inside]
  nonpolar-amino-acid-transporting ATPase, rxn18582; EC 3.6.3.22; dG'0 -6.3 +/- 0.1 kcal/mol (eQuilibrator); MetaCyc 3.6.3.22-RXN; also called ATP phosphohydrolase (nonpolar-amino-acid-transporting)
H2O [inside] + ATP [inside] + Selenocysteine [outside] => ADP [inside] + Phosphate [inside] + H+ [inside] + Selenocysteine [inside]
  nonpolar-amino-acid-transporting ATPase, rxn18583; EC 3.6.3.22; dG'0 -6.3 +/- 0.1 kcal/mol (eQuilibrator); MetaCyc 3.6.3.22-RXN; also called ATP phosphohydrolase (nonpolar-amino-acid-transporting)
H2O [inside] + ATP [inside] + L-Phenylalanine [outside] => ADP [inside] + Phosphate [inside] + L-Phenylalanine [inside] + H+ [inside]
  nonpolar-amino-acid-transporting ATPase, rxn18584; EC 3.6.3.22; dG'0 -6.3 +/- 0.1 kcal/mol (eQuilibrator); MetaCyc 3.6.3.22-RXN, TRANS-RXN-312; also called ATP phosphohydrolase (nonpolar-amino-acid-transporting)
H2O [inside] + ATP [inside] + L-Tryptophan [outside] => ADP [inside] + Phosphate [inside] + L-Tryptophan [inside] + H+ [inside]
  nonpolar-amino-acid-transporting ATPase, rxn18585; EC 3.6.3.22; dG'0 -6.3 +/- 0.1 kcal/mol (eQuilibrator); MetaCyc 3.6.3.22-RXN; Rhea 68584, 68585, 68586, 68587; also called ATP phosphohydrolase (nonpolar-amino-acid-transporting)
H2O [inside] + ATP [inside] + ala-L-asp-L [outside] => ADP [inside] + Phosphate [inside] + H+ [inside] + ala-L-asp-L [inside]
  oligopeptide-transporting ATPase, rxn05533; EC 3.6.3.23, 3.A.1.5.-; dG'0 -6.3 +/- 0.1 kcal/mol (eQuilibrator); MetaCyc 3.6.3.23-RXN; BiGG DIPEPabc1; Rhea 37263, 37264, 37265, 37266; also called ATP phosphohydrolase (oligopeptide-importing); Dipeptide transport via ABC system (ala-asp); oligopeptide permease
H2O [inside] + ATP [inside] + Gly-Met [outside] => ADP [inside] + Phosphate [inside] + H+ [inside] + Gly-Met [inside]
  oligopeptide-transporting ATPase, rxn05535; EC 3.6.3.23, 3.A.1.5.-; dG'0 -6.3 +/- 0.1 kcal/mol (eQuilibrator); MetaCyc 3.6.3.23-RXN; BiGG DIPEPabc11; Rhea 37319, 37320, 37321, 37322; also called ATP phosphohydrolase (oligopeptide-importing); Dipeptide transport via ABC system (gly-met); oligopeptide permease
H2O [inside] + ATP [inside] + gly-asp-L [outside] => ADP [inside] + Phosphate [inside] + H+ [inside] + gly-asp-L [inside]
  oligopeptide-transporting ATPase, rxn05537; EC 3.6.3.23; dG'0 -6.3 +/- 0.1 kcal/mol (eQuilibrator); MetaCyc 3.6.3.23-RXN; BiGG DIPEPabc13; also called ATP phosphohydrolase (oligopeptide-importing); Dipeptide transport via ABC system (gly-asp); oligopeptide permease
H2O [inside] + ATP [inside] + Cys-Gly [outside] => ADP [inside] + Phosphate [inside] + H+ [inside] + Cys-Gly [inside]
  oligopeptide-transporting ATPase, rxn05539; EC 3.6.3.23, 3.A.1.5.-; dG'0 -6.3 +/- 0.1 kcal/mol (eQuilibrator); MetaCyc 3.6.3.23-RXN; BiGG CGLYabcpp, DIPEPabc15; also called ATP phosphohydrolase (oligopeptide-importing); Dipeptide transport via ABC system (cgly); L-Cysteinylglycine (Cys-Gly) transport via ABC system; oligopeptide permease
H2O [inside] + ATP [inside] + Ala-Gln [outside] => ADP [inside] + Phosphate [inside] + H+ [inside] + Ala-Gln [inside]
  oligopeptide-transporting ATPase, rxn05540; EC 3.6.3.23, 3.A.1.5.-; dG'0 -6.3 +/- 0.1 kcal/mol (eQuilibrator); MetaCyc 3.6.3.23-RXN; BiGG DIPEPabc2; Rhea 37271, 37272, 37273, 37274; also called ATP phosphohydrolase (oligopeptide-importing); Dipeptide transport via ABC system (ala-gln); oligopeptide permease
H2O [inside] + ATP [inside] + L-alanylglycine [outside] => ADP [inside] + Phosphate [inside] + H+ [inside] + L-alanylglycine [inside]
  oligopeptide-transporting ATPase, rxn05542; EC 3.6.3.23, 3.A.1.5.-; dG'0 -6.3 +/- 0.1 kcal/mol (eQuilibrator); MetaCyc 3.6.3.23-RXN; BiGG DIPEPabc4; Rhea 36455, 36456, 36457, 36458; also called ATP phosphohydrolase (oligopeptide-importing); Dipeptide transport via ABC system (ala-gly); oligopeptide permease
H2O [inside] + ATP [inside] + Ala-His [outside] => ADP [inside] + Phosphate [inside] + H+ [inside] + Ala-His [inside]
  oligopeptide-transporting ATPase, rxn05543; EC 3.6.3.23, 3.A.1.5.-; dG'0 -6.3 +/- 0.1 kcal/mol (eQuilibrator); MetaCyc 3.6.3.23-RXN; BiGG DIPEPabc5; Rhea 37279, 37280, 37281, 37282; also called ATP phosphohydrolase (oligopeptide-importing); Dipeptide transport via ABC system (ala-his); oligopeptide permease
H2O [inside] + ATP [inside] + Ala-Leu [outside] => ADP [inside] + Phosphate [inside] + H+ [inside] + Ala-Leu [inside]
  oligopeptide-transporting ATPase, rxn05544; EC 3.6.3.23, 3.A.1.5.-; dG'0 -6.3 +/- 0.1 kcal/mol (eQuilibrator); MetaCyc 3.6.3.23-RXN; BiGG DIPEPabc6; Rhea 37287, 37288, 37289, 37290; also called ATP phosphohydrolase (oligopeptide-importing); Dipeptide transport via ABC system (ala-leu); oligopeptide permease
H2O [inside] + ATP [inside] + Gly-Gln [outside] => ADP [inside] + Phosphate [inside] + H+ [inside] + Gly-Gln [inside]
  oligopeptide-transporting ATPase, rxn05547; EC 3.6.3.23, 3.A.1.5.-; dG'0 -6.3 +/- 0.1 kcal/mol (eQuilibrator); MetaCyc 3.6.3.23-RXN; BiGG DIPEPabc9; Rhea 37311, 37312, 37313, 37314; also called ATP phosphohydrolase (oligopeptide-importing); Dipeptide transport via ABC system (gly-gln); oligopeptide permease
H2O [inside] + ATP [inside] + Ala-Ala [outside] => ADP [inside] + Phosphate [inside] + H+ [inside] + Ala-Ala [inside]
  D-alanyl-D-alanine (DalaDala) transport via ABC system (periplasm), rxn08098; EC 3.6.3.23; dG'0 -6.3 +/- 0.1 kcal/mol (eQuilibrator); MetaCyc 3.6.3.23-RXN; BiGG ALAALAabcpp; also called ATP phosphohydrolase (oligopeptide-importing); D-alanyl-D-alanine (DalaDala) transport via ABC system; oligopeptide permease; oligopeptide-transporting ATPase
H2O [inside] + ATP [inside] + Cys-Gly [outside] => ADP [inside] + Phosphate [inside] + H+ [inside] + Cys-Gly [inside]
  L-Cysteinylglycine (Cys-Gly) transport via ABC system (periplasm), rxn08210; EC 3.6.3.23, 3.A.1.5.-; dG'0 -6.3 +/- 0.1 kcal/mol (eQuilibrator); MetaCyc 3.6.3.23-RXN; BiGG CGLYabcpp, DIPEPabc15; also called ATP phosphohydrolase (oligopeptide-importing); Dipeptide transport via ABC system (cgly); L-Cysteinylglycine (Cys-Gly) transport via ABC system; oligopeptide permease; obsolete duplicate of rxn05539
H2O [inside] + ATP [inside] + OLIGOPEPTIDES [outside] => ADP [inside] + Phosphate [inside] + H+ [inside] + OLIGOPEPTIDES [inside]
  oligopeptide-transporting ATPase, rxn18586; EC 3.6.3.23; dG'0 -6.3 +/- 0.1 kcal/mol (eQuilibrator); MetaCyc 3.6.3.23-RXN; also called ATP phosphohydrolase (oligopeptide-importing); oligopeptide permease
H2O [inside] + ATP [inside] + D-alpha-glutamine, N2-(N-(N-acetylmuramoyl)-L-alanyl)- [outside] => ADP [inside] + Phosphate [inside] + H+ [inside] + D-alpha-glutamine, N2-(N-(N-acetylmuramoyl)-L-alanyl)- [inside]
  oligopeptide-transporting ATPase, rxn18587; EC 3.6.3.23; dG'0 -6.3 +/- 0.1 kcal/mol (eQuilibrator); MetaCyc 3.6.3.23-RXN; also called ATP phosphohydrolase (oligopeptide-importing); oligopeptide permease
H2O [inside] + ATP [inside] + Carnosine [outside] => ADP [inside] + Phosphate [inside] + H+ [inside] + Carnosine [inside]
  oligopeptide-transporting ATPase, rxn18588; EC 3.6.3.23; dG'0 -6.3 +/- 0.1 kcal/mol (eQuilibrator); MetaCyc 3.6.3.23-RXN; also called ATP phosphohydrolase (oligopeptide-importing); oligopeptide permease
H2O [inside] + ATP [inside] + Gramicidin S [outside] => ADP [inside] + Phosphate [inside] + H+ [inside] + Gramicidin S [inside]
  oligopeptide-transporting ATPase, rxn18589; EC 3.6.3.23; dG'0 -6.3 +/- 0.1 kcal/mol (eQuilibrator); MetaCyc 3.6.3.23-RXN; also called ATP phosphohydrolase (oligopeptide-importing); oligopeptide permease
H2O [inside] + ATP [inside] + Nodularin [outside] => ADP [inside] + Phosphate [inside] + H+ [inside] + Nodularin [inside]
  oligopeptide-transporting ATPase, rxn18590; EC 3.6.3.23; dG'0 -6.3 +/- 0.1 kcal/mol (eQuilibrator); MetaCyc 3.6.3.23-RXN; also called ATP phosphohydrolase (oligopeptide-importing); oligopeptide permease
H2O [inside] + ATP [inside] + Anabaenopeptilide 90B [outside] => ADP [inside] + Phosphate [inside] + H+ [inside] + Anabaenopeptilide 90B [inside]
  oligopeptide-transporting ATPase, rxn18591; EC 3.6.3.23; dG'0 -6.3 +/- 0.1 kcal/mol (eQuilibrator); MetaCyc 3.6.3.23-RXN; also called ATP phosphohydrolase (oligopeptide-importing); oligopeptide permease
H2O [inside] + ATP [inside] + Anabaenopeptilide 90A [outside] => ADP [inside] + Phosphate [inside] + H+ [inside] + Anabaenopeptilide 90A [inside]
  oligopeptide-transporting ATPase, rxn18592; EC 3.6.3.23; dG'0 -6.3 +/- 0.1 kcal/mol (eQuilibrator); MetaCyc 3.6.3.23-RXN; also called ATP phosphohydrolase (oligopeptide-importing); oligopeptide permease
H2O [inside] + ATP [inside] + Nostopeptolide A2 [outside] => ADP [inside] + Phosphate [inside] + H+ [inside] + Nostopeptolide A2 [inside]
  oligopeptide-transporting ATPase, rxn18593; EC 3.6.3.23; dG'0 -6.3 +/- 0.1 kcal/mol (eQuilibrator); MetaCyc 3.6.3.23-RXN; also called ATP phosphohydrolase (oligopeptide-importing); oligopeptide permease
H2O [inside] + ATP [inside] + Nostopeptolide A1 [outside] => ADP [inside] + Phosphate [inside] + H+ [inside] + Nostopeptolide A1 [inside]
  oligopeptide-transporting ATPase, rxn18594; EC 3.6.3.23; dG'0 -6.3 +/- 0.1 kcal/mol (eQuilibrator); MetaCyc 3.6.3.23-RXN; also called ATP phosphohydrolase (oligopeptide-importing); oligopeptide permease
H2O [inside] + ATP [inside] + Nostocyclopeptide A1 [outside] => ADP [inside] + Phosphate [inside] + H+ [inside] + Nostocyclopeptide A1 [inside]
  oligopeptide-transporting ATPase, rxn18595; EC 3.6.3.23; dG'0 -6.3 +/- 0.1 kcal/mol (eQuilibrator); MetaCyc 3.6.3.23-RXN; also called ATP phosphohydrolase (oligopeptide-importing); oligopeptide permease
H2O [inside] + ATP [inside] + Nostocyclopeptide A2 [outside] => ADP [inside] + Phosphate [inside] + H+ [inside] + Nostocyclopeptide A2 [inside]
  oligopeptide-transporting ATPase, rxn18596; EC 3.6.3.23; dG'0 -6.3 +/- 0.1 kcal/mol (eQuilibrator); MetaCyc 3.6.3.23-RXN; also called ATP phosphohydrolase (oligopeptide-importing); oligopeptide permease
H2O [inside] + ATP [inside] + Nostocyclopeptide A3 [outside] => ADP [inside] + Phosphate [inside] + H+ [inside] + Nostocyclopeptide A3 [inside]
  oligopeptide-transporting ATPase, rxn18597; EC 3.6.3.23; dG'0 -6.3 +/- 0.1 kcal/mol (eQuilibrator); MetaCyc 3.6.3.23-RXN; also called ATP phosphohydrolase (oligopeptide-importing); oligopeptide permease
H2O [inside] + ATP [inside] + Barbamide [outside] => ADP [inside] + Phosphate [inside] + H+ [inside] + Barbamide [inside]
  oligopeptide-transporting ATPase, rxn18598; EC 3.6.3.23; dG'0 -6.3 +/- 0.1 kcal/mol (eQuilibrator); MetaCyc 3.6.3.23-RXN; also called ATP phosphohydrolase (oligopeptide-importing); oligopeptide permease
H2O [inside] + ATP [inside] + Curacin A [outside] => ADP [inside] + Phosphate [inside] + H+ [inside] + Curacin A [inside]
  oligopeptide-transporting ATPase, rxn18599; EC 3.6.3.23; dG'0 -6.3 +/- 0.1 kcal/mol (eQuilibrator); MetaCyc 3.6.3.23-RXN; also called ATP phosphohydrolase (oligopeptide-importing); oligopeptide permease
H2O [inside] + ATP [inside] + curacin B [outside] => ADP [inside] + Phosphate [inside] + H+ [inside] + curacin B [inside]
  oligopeptide-transporting ATPase, rxn18600; EC 3.6.3.23; dG'0 -6.3 +/- 0.1 kcal/mol (eQuilibrator); MetaCyc 3.6.3.23-RXN; also called ATP phosphohydrolase (oligopeptide-importing); oligopeptide permease
H2O [inside] + ATP [inside] + aeruginosin 98-b [outside] => ADP [inside] + Phosphate [inside] + H+ [inside] + aeruginosin 98-b [inside]
  oligopeptide-transporting ATPase, rxn18601; EC 3.6.3.23; dG'0 -6.3 +/- 0.1 kcal/mol (eQuilibrator); MetaCyc 3.6.3.23-RXN; also called ATP phosphohydrolase (oligopeptide-importing); oligopeptide permease
H2O [inside] + ATP [inside] + aeruginosin A [outside] => ADP [inside] + Phosphate [inside] + H+ [inside] + aeruginosin A [inside]
  oligopeptide-transporting ATPase, rxn18602; EC 3.6.3.23; dG'0 -6.3 +/- 0.1 kcal/mol (eQuilibrator); MetaCyc 3.6.3.23-RXN; also called ATP phosphohydrolase (oligopeptide-importing); oligopeptide permease
H2O [inside] + ATP [inside] + microginin 690 [outside] => ADP [inside] + Phosphate [inside] + H+ [inside] + microginin 690 [inside]
  oligopeptide-transporting ATPase, rxn18603; EC 3.6.3.23; dG'0 -6.3 +/- 0.1 kcal/mol (eQuilibrator); MetaCyc 3.6.3.23-RXN; also called ATP phosphohydrolase (oligopeptide-importing); oligopeptide permease
H2O [inside] + ATP [inside] + Aeruginopeptin 95B [outside] => ADP [inside] + Phosphate [inside] + H+ [inside] + Aeruginopeptin 95B [inside]
  oligopeptide-transporting ATPase, rxn18604; EC 3.6.3.23; dG'0 -6.3 +/- 0.1 kcal/mol (eQuilibrator); MetaCyc 3.6.3.23-RXN; also called ATP phosphohydrolase (oligopeptide-importing); oligopeptide permease
H2O [inside] + ATP [inside] + Aeruginopeptin 95A [outside] => ADP [inside] + Phosphate [inside] + H+ [inside] + Aeruginopeptin 95A [inside]
  oligopeptide-transporting ATPase, rxn18605; EC 3.6.3.23; dG'0 -6.3 +/- 0.1 kcal/mol (eQuilibrator); MetaCyc 3.6.3.23-RXN; also called ATP phosphohydrolase (oligopeptide-importing); oligopeptide permease
H2O [inside] + ATP [inside] + Aeruginopeptin 228B [outside] => ADP [inside] + Phosphate [inside] + H+ [inside] + Aeruginopeptin 228B [inside]
  oligopeptide-transporting ATPase, rxn18606; EC 3.6.3.23; dG'0 -6.3 +/- 0.1 kcal/mol (eQuilibrator); MetaCyc 3.6.3.23-RXN; also called ATP phosphohydrolase (oligopeptide-importing); oligopeptide permease
H2O [inside] + ATP [inside] + Aeruginopeptin 228A [outside] => ADP [inside] + Phosphate [inside] + H+ [inside] + Aeruginopeptin 228A [inside]
  oligopeptide-transporting ATPase, rxn18607; EC 3.6.3.23; dG'0 -6.3 +/- 0.1 kcal/mol (eQuilibrator); MetaCyc 3.6.3.23-RXN; also called ATP phosphohydrolase (oligopeptide-importing); oligopeptide permease
H2O [inside] + ATP [inside] + Aeruginopeptin 917S-B [outside] => ADP [inside] + Phosphate [inside] + H+ [inside] + Aeruginopeptin 917S-B [inside]
  oligopeptide-transporting ATPase, rxn18608; EC 3.6.3.23; dG'0 -6.3 +/- 0.1 kcal/mol (eQuilibrator); MetaCyc 3.6.3.23-RXN; also called ATP phosphohydrolase (oligopeptide-importing); oligopeptide permease
H2O [inside] + ATP [inside] + Aeruginopeptin 917S-C [outside] => ADP [inside] + Phosphate [inside] + H+ [inside] + Aeruginopeptin 917S-C [inside]
  oligopeptide-transporting ATPase, rxn18609; EC 3.6.3.23; dG'0 -6.3 +/- 0.1 kcal/mol (eQuilibrator); MetaCyc 3.6.3.23-RXN; also called ATP phosphohydrolase (oligopeptide-importing); oligopeptide permease
H2O [inside] + ATP [inside] + Microcystilide A [outside] => ADP [inside] + Phosphate [inside] + H+ [inside] + Microcystilide A [inside]
  oligopeptide-transporting ATPase, rxn18610; EC 3.6.3.23; dG'0 -6.3 +/- 0.1 kcal/mol (eQuilibrator); MetaCyc 3.6.3.23-RXN; also called ATP phosphohydrolase (oligopeptide-importing); oligopeptide permease
H2O [inside] + ATP [inside] + motuporin [outside] => ADP [inside] + Phosphate [inside] + H+ [inside] + motuporin [inside]
  oligopeptide-transporting ATPase, rxn18611; EC 3.6.3.23; dG'0 -6.3 +/- 0.1 kcal/mol (eQuilibrator); MetaCyc 3.6.3.23-RXN; also called ATP phosphohydrolase (oligopeptide-importing); oligopeptide permease
H2O [inside] + ATP [inside] + bistratamide A [outside] => ADP [inside] + Phosphate [inside] + H+ [inside] + bistratamide A [inside]
  oligopeptide-transporting ATPase, rxn18612; EC 3.6.3.23; dG'0 -6.3 +/- 0.1 kcal/mol (eQuilibrator); MetaCyc 3.6.3.23-RXN; also called ATP phosphohydrolase (oligopeptide-importing); oligopeptide permease
H2O [inside] + ATP [inside] + bistratamide B [outside] => ADP [inside] + Phosphate [inside] + H+ [inside] + bistratamide B [inside]
  oligopeptide-transporting ATPase, rxn18613; EC 3.6.3.23; dG'0 -6.3 +/- 0.1 kcal/mol (eQuilibrator); MetaCyc 3.6.3.23-RXN; also called ATP phosphohydrolase (oligopeptide-importing); oligopeptide permease
H2O [inside] + ATP [inside] + bistratamide E [outside] => ADP [inside] + Phosphate [inside] + H+ [inside] + bistratamide E [inside]
  oligopeptide-transporting ATPase, rxn18614; EC 3.6.3.23; dG'0 -6.3 +/- 0.1 kcal/mol (eQuilibrator); MetaCyc 3.6.3.23-RXN; also called ATP phosphohydrolase (oligopeptide-importing); oligopeptide permease
H2O [inside] + ATP [inside] + dendroamide A [outside] => ADP [inside] + Phosphate [inside] + H+ [inside] + dendroamide A [inside]
  oligopeptide-transporting ATPase, rxn18615; EC 3.6.3.23; dG'0 -6.3 +/- 0.1 kcal/mol (eQuilibrator); MetaCyc 3.6.3.23-RXN; also called ATP phosphohydrolase (oligopeptide-importing); oligopeptide permease
H2O [inside] + ATP [inside] + obyanamide [outside] => ADP [inside] + Phosphate [inside] + H+ [inside] + obyanamide [inside]
  oligopeptide-transporting ATPase, rxn18616; EC 3.6.3.23; dG'0 -6.3 +/- 0.1 kcal/mol (eQuilibrator); MetaCyc 3.6.3.23-RXN; also called ATP phosphohydrolase (oligopeptide-importing); oligopeptide permease
H2O [inside] + ATP [inside] + nostocyclamide [outside] => ADP [inside] + Phosphate [inside] + H+ [inside] + nostocyclamide [inside]
  oligopeptide-transporting ATPase, rxn18617; EC 3.6.3.23; dG'0 -6.3 +/- 0.1 kcal/mol (eQuilibrator); MetaCyc 3.6.3.23-RXN; also called ATP phosphohydrolase (oligopeptide-importing); oligopeptide permease
H2O [inside] + ATP [inside] + nostocyclamide M [outside] => ADP [inside] + Phosphate [inside] + H+ [inside] + nostocyclamide M [inside]
  oligopeptide-transporting ATPase, rxn18618; EC 3.6.3.23; dG'0 -6.3 +/- 0.1 kcal/mol (eQuilibrator); MetaCyc 3.6.3.23-RXN; also called ATP phosphohydrolase (oligopeptide-importing); oligopeptide permease
H2O [inside] + ATP [inside] + raocyclamide A [outside] => ADP [inside] + Phosphate [inside] + H+ [inside] + raocyclamide A [inside]
  oligopeptide-transporting ATPase, rxn18619; EC 3.6.3.23; dG'0 -6.3 +/- 0.1 kcal/mol (eQuilibrator); MetaCyc 3.6.3.23-RXN; also called ATP phosphohydrolase (oligopeptide-importing); oligopeptide permease
H2O [inside] + ATP [inside] + raocyclamide B [outside] => ADP [inside] + Phosphate [inside] + H+ [inside] + raocyclamide B [inside]
  oligopeptide-transporting ATPase, rxn18620; EC 3.6.3.23; dG'0 -6.3 +/- 0.1 kcal/mol (eQuilibrator); MetaCyc 3.6.3.23-RXN; also called ATP phosphohydrolase (oligopeptide-importing); oligopeptide permease
H2O [inside] + ATP [inside] + tenuecyclamide A [outside] => ADP [inside] + Phosphate [inside] + H+ [inside] + tenuecyclamide A [inside]
  oligopeptide-transporting ATPase, rxn18621; EC 3.6.3.23; dG'0 -6.3 +/- 0.1 kcal/mol (eQuilibrator); MetaCyc 3.6.3.23-RXN; also called ATP phosphohydrolase (oligopeptide-importing); oligopeptide permease
H2O [inside] + ATP [inside] + tenuecyclamide C [outside] => ADP [inside] + Phosphate [inside] + H+ [inside] + tenuecyclamide C [inside]
  oligopeptide-transporting ATPase, rxn18622; EC 3.6.3.23; dG'0 -6.3 +/- 0.1 kcal/mol (eQuilibrator); MetaCyc 3.6.3.23-RXN; also called ATP phosphohydrolase (oligopeptide-importing); oligopeptide permease
H2O [inside] + ATP [inside] + ulongamide F [outside] => ADP [inside] + Phosphate [inside] + H+ [inside] + ulongamide F [inside]
  oligopeptide-transporting ATPase, rxn18623; EC 3.6.3.23; dG'0 -6.3 +/- 0.1 kcal/mol (eQuilibrator); MetaCyc 3.6.3.23-RXN; also called ATP phosphohydrolase (oligopeptide-importing); oligopeptide permease
H2O [inside] + ATP [inside] + Westiellamide [outside] => ADP [inside] + Phosphate [inside] + H+ [inside] + Westiellamide [inside]
  oligopeptide-transporting ATPase, rxn18624; EC 3.6.3.23; dG'0 -6.3 +/- 0.1 kcal/mol (eQuilibrator); MetaCyc 3.6.3.23-RXN; also called ATP phosphohydrolase (oligopeptide-importing); oligopeptide permease
H2O [inside] + ATP [inside] + symplostatin 1 [outside] => ADP [inside] + Phosphate [inside] + H+ [inside] + symplostatin 1 [inside]
  oligopeptide-transporting ATPase, rxn18625; EC 3.6.3.23; dG'0 -6.3 +/- 0.1 kcal/mol (eQuilibrator); MetaCyc 3.6.3.23-RXN; also called ATP phosphohydrolase (oligopeptide-importing); oligopeptide permease
H2O [inside] + ATP [inside] + scyptolin A [outside] => ADP [inside] + Phosphate [inside] + H+ [inside] + scyptolin A [inside]
  oligopeptide-transporting ATPase, rxn18626; EC 3.6.3.23; dG'0 -6.3 +/- 0.1 kcal/mol (eQuilibrator); MetaCyc 3.6.3.23-RXN; also called ATP phosphohydrolase (oligopeptide-importing); oligopeptide permease
H2O [inside] + ATP [inside] + schizopeptin 791 [outside] => ADP [inside] + Phosphate [inside] + H+ [inside] + schizopeptin 791 [inside]
  oligopeptide-transporting ATPase, rxn18627; EC 3.6.3.23; dG'0 -6.3 +/- 0.1 kcal/mol (eQuilibrator); MetaCyc 3.6.3.23-RXN; also called ATP phosphohydrolase (oligopeptide-importing); oligopeptide permease
H2O [inside] + ATP [inside] + Gramicidin A [outside] => ADP [inside] + Phosphate [inside] + H+ [inside] + Gramicidin A [inside]
  oligopeptide-transporting ATPase, rxn18628; EC 3.6.3.23; dG'0 -6.3 +/- 0.1 kcal/mol (eQuilibrator); MetaCyc 3.6.3.23-RXN; also called ATP phosphohydrolase (oligopeptide-importing); oligopeptide permease